MIBiG BGC0001564: cusperin

Organism: Cuspidothrix issatschenkoi CHARLIE-1 (NCBI taxon 2052836)
Biosynthetic class: NRPS, Type I; PKS
Locus: MG518226.1
Annotation: completeness unknown, quality questionable.

Compounds
- cusperin

Assembly line
Modules named Unk have no recorded position, so they may be out of order or listed twice.
Module Unk01 on cusC (NRPS type1): adenylation selecting glycine [Structure-based inference; Mass spectrometry; Sequence-based prediction]
Module Unk02 on cusC (NRPS type1): adenylation selecting proline [Structure-based inference; Mass spectrometry; Sequence-based prediction]
Module Unk03 on cusC (NRPS type1): adenylation selecting glycine [Structure-based inference; Mass spectrometry; Sequence-based prediction]

Genes, in cluster order
- cusA (AVR48533.1): CusA. predicted role: biosynthetic; domain order GNAT - ACP - PKS_KS(Hybrid-KS) - Trans-AT_docking - PKS_KR - cMT - PP-binding - PKS_KS(Trans-AT-KS) - Trans-AT_docking - ECH - ACP_beta - ACP_beta - PKS_KS(Trans-AT-KS) - Trans-AT_docking - PKS_KR - ACP
- cusB (AVR48534.1): CusB. predicted role: other
- cusC (AVR48535.1): CusC. predicted role: biosynthetic; domain order PKS_KS(Trans-AT-KS) - Trans-AT_docking - PP-binding - Condensation_LCL - AMP-binding - PCP - PKS_KS(Trans-AT-KS) - Trans-AT_docking - PKS_DH2 - PKS_KR - cMT - ACP - PKS_KS(Trans-AT-KS) - PKS_DHt - PKS_DH2 - PKS_PP - PKS_KS(Trans-AT-KS) - Trans-AT_docking - PKS_KR - cMT - PKS_PP - PKS_KS(Trans-AT-KS) - Trans-AT_docking - ACP - Condensation_LCL - AMP-binding - PCP - Condensation_LCL - AMP-binding - PCP - Thioesterase
- cusD (AVR48532.1): CusD. predicted role: biosynthetic, additional; domains GATase_7, Asn_synthase
- cusE (AVR48536.1): CusE. predicted role: transport
- cusF (AVR48537.1): CusF. predicted role: biosynthetic, additional; domain order oMT
- cusG (AVR48538.1): CusG. predicted role: biosynthetic, additional; domain order PP-binding
- cusH (AVR48539.1): CusH. predicted role: biosynthetic; domain order PKS_KS(Enediyne-KS)
- cusI (AVR48540.1): CusI. predicted role: biosynthetic; domains Chal_sti_synt_N
- cusJ (AVR48541.1): CusJ. predicted role: biosynthetic, additional; domain order ECH
- cusK (AVR48542.1): CusK. predicted role: biosynthetic; domain order PKS_AT

References: PMID 29570981